L-valine biosynthesis in Bacteroides fragilis (strain ATCC 25285 / DSM 2151 / CCUG 4856 / JCM 11019 / LMG 10263 / NCTC 9343 / Onslow / VPI 2553 / EN-2)

Class: Amino-acid biosynthesis

Sub-pathway: L-valine from pyruvate
Step 3 of 4: Dihydroxy-acid dehydratase, gene ilvD (BF3551), UniProt Q5L9I8, EC 4.2.1.9
  (2R)-2,3-dihydroxy-3-methylbutanoate => 3-methyl-2-oxobutanoate + H2O [RHEA:24809]
  (2R,3R)-2,3-dihydroxy-3-methylpentanoate => (S)-3-methyl-2-oxopentanoate + H2O [RHEA:27694]
  Cofactors: [2Fe-2S] cluster, Mg(2+)
  Function: Functions in the biosynthesis of branched-chain amino acids. Catalyzes the dehydration of (2R,3R)-2,3-dihydroxy-3-methylpentanoate (2,3-dihydroxy-3-methylvalerate) into 2-oxo-3-methylpentanoate (2-oxo-3-methylvalerate) and of (2R)-2,3-dihydroxy-3-methylbutanoate (2,3-dihydroxyisovalerate) into 2-oxo-3-methylbutanoate (2-oxoisovalerate), the penultimate precursor to L-isoleucine and L-valine, respectively.
  Evidence for the pathway: by sequence model
